Pathway figure: The synthetic pathways of DHA‐containing GPLs (DHA‐GPLs) in mammalian cells
Paper: Metabolism and functions of docosahexaenoic acid‐containing membrane glycerophospholipids. Daisuke Hishikawa, et al. FEBS Lett. 2017 Sep;591(18):2730-2744. PMC5639365, F1
Possible Homo sapiens genes, matched automatically to the figure's text: LPA, FAS

Caption: The synthetic pathways of DHA‐containing GPLs (DHA‐GPLs) in mammalian cells. Since mammalian cells cannot synthesize ω‐3 FAs, dietary uptake of DHA or other ω‐3 FAs such as ALA is required to generate DHA‐containing GPLs. In the cells, DHA‐containing GPLs are formed by two independent pathways, the de novo pathway (Kennedy pathway) and the remodeling pathway (Lands’ cycle). In the Kennedy pathway, DHA is mainly incorporated into the sn‐2 position of PA by the action of LPAATs. PA is a common intermediate for all GPL synthesis, and DHA‐containing PA is converted to other DHA‐containing GPLs. Alternatively, DHA may be incorporated into GPLs by the concerted actions of PLAs and LPLATs in the Lands’ cycle. DHAP, dihydroxyacetone phosphate.
